# yfmIJ

Organism: Bacillus subtilis 168
Source: DBTBS 4.1

Genes
Genes Synonyms Direction Genome position Function COG ID
yfmI
- 819311..820531

 
yfmJ
- 817810..818829 COG2130R

Operon evidence: Northern blotting
Reference: BSORF
Comments: The Northern blotting results in BSORF suggest the existence of an internal promoter in front of yfmJ.

Promoters

Binding factor Regulation Location Absolute position Binding seq.(cis-element) Experimental evidence
Spo0A Positive ND ND ND Molle V, et al. (2003): GS CH

Terminator

Terminator sequence Absolute position Position from stop codon Free energy [kcal/mol] Downstream of
AAACGGGAGGGCTTTTTGCCCTCCTTTTGTGTTTCGATG
     >>>>>>>     <<<<<<<
817776..817794
16..34
-15.7
yfmJ
